MAGEH1
Organism: Homo sapiens
Identifier: Q9H213
Protein name: Melanoma-associated antigen H1

Regulation collected from pathway and interaction resources:
- Binding partners, no direction known: CDK5RAP2 [HPRD, SPIKE; PMID 16169070]; KPNA2 [HPRD, SPIKE; PMID 15383276, 16713569]; MOAP1 [HPRD, SPIKE; PMID 16189514, 16713569]; NAP1L5 [HPRD, SPIKE; PMID 16169070]; PIAS4 [HPRD, SPIKE; PMID 15383276, 16713569]; TADA3 [HPRD, SPIKE; PMID 15383276, 16713569]

Intercellular roles and location: intracellular, transmembrane, transmembrane predicted